Ligand: LPL
Organism: Homo sapiens
Protein name: Lipoprotein lipase

Receptors in cell-cell communication lists:
LRP1 (Prolow-density lipoprotein receptor-related protein 1): listed by Baccin 2019 (via LIANA), CellTalkDB, Cellinker (via LIANA), ConnectomeDB2025, EMBRACE (via LIANA), LIANA consensus, LRdb, NicheNet v2, OmniPath ligrecextra, Ramilowski 2015, connectomeDB2020, iTALK; secreted ligand; literature supported; PMID 7510694, 1281473, 7989348
LRP2 (Low-density lipoprotein receptor-related protein 2): listed by Baccin 2019 (via LIANA), CellTalkDB, Cellinker (via LIANA), ConnectomeDB2025, EMBRACE (via LIANA), LIANA consensus, LRdb, NicheNet v2, OmniPath ligrecextra, Ramilowski 2015, connectomeDB2020, iTALK; secreted ligand; literature supported; PMID 7686151, 16713569
VLDLR (Very low-density lipoprotein receptor): listed by Baccin 2019 (via LIANA), CellTalkDB, Cellinker (via LIANA), ConnectomeDB2025, EMBRACE (via LIANA), LIANA consensus, LRdb, NicheNet v2, OmniPath ligrecextra, Ramilowski 2015, connectomeDB2020, iTALK; secreted ligand; literature supported; PMID 7592875
GPIHBP1 (Glycosylphosphatidylinositol-anchored high density lipoprotein-binding protein 1): listed by CellTalkDB, Cellinker (via LIANA), ConnectomeDB2025, LIANA consensus, LRdb, NicheNet v2, OmniPath ligrecextra, Ramilowski 2015, connectomeDB2020, iTALK; secreted ligand; inferred from the human pair; literature supported; PMID 17403372, 31072929, 20124439, 30218660, 30559189
SDC1 (Syndecan-1): listed by CellTalkDB, Cellinker (via LIANA), EMBRACE (via LIANA), LIANA consensus, LRdb, NicheNet v2, OmniPath ligrecextra, Ramilowski 2015, connectomeDB2020, iTALK; secreted ligand; literature supported; PMID 9294130, 31543446
CD44 (CD44 antigen): listed by CellTalkDB, EMBRACE (via LIANA), LIANA consensus, LRdb, OmniPath ligrecextra, Ramilowski 2015, iTALK; putative; PMID 32196115
VCAN (Versican core protein): listed by Cellinker (via LIANA)